XTP/dITP diphosphatase
Rhea reaction RHEA:29399 (part 1 of 2)

Enzyme classification: EC 3.6.1.66, XTP/dITP diphosphatase; EC 3.6.1.8, ATP diphosphatase; EC 3.6.1.9, nucleotide diphosphatase
Equation: ITP + H2O = IMP + diphosphate + H(+)
Participants:
- ITP [ITP(4−)]: CHEBI:61402; formula C10H11N4O14P3, charge -4; SMILES O=c1[nH]cnc2c1ncn2[C@@H]1O[C@H](COP(=O)([O-])OP(=O)([O-])OP(=O)([O-])[O-])[C@@H](O)[C@H]1O
- H2O [water]: CHEBI:15377; formula H2O, charge 0; SMILES O
- IMP [IMP(2−)]: CHEBI:58053; formula C10H11N4O8P, charge -2; SMILES O=c1[nH]cnc2c1ncn2[C@@H]1O[C@H](COP(=O)([O-])[O-])[C@@H](O)[C@H]1O
- diphosphate [diphosphate(3−)]: CHEBI:33019; formula HO7P2, charge -3; SMILES O=P([O-])([O-])OP(=O)([O-])O
- H(+) [hydron]: CHEBI:15378; formula H, charge 1; SMILES [H+]
Reaction SMILES (left to right): O=C1NC=NC2=C1N=CN2[C@@H]1O[C@H](COP(=O)([O-])OP(=O)([O-])OP(=O)([O-])[O-])[C@@H](O)[C@H]1O.[H]O[H]>>O=C1NC=NC2=C1N=CN2[C@@H]1O[C@H](COP(=O)([O-])[O-])[C@@H](O)[C@H]1O.O=P([O-])([O-])OP(=O)([O-])O.[H+]
Status: approved, chemically balanced.
Gene Ontology function: GO:0036220 ITP diphosphatase activity
Cross-references: Reactome R-HSA-2509827.7; EcoCyc RXN0-6382; MetaCyc RXN0-6382; KEGG R00720
Specific form of: a ribonucleoside 5'-triphosphate + H2O = a ribonucleoside 5'-phosphate + diphosphate + H(+) (RHEA:23996)

Enzymes curated in Swiss-Prot (316 proteins, 315 organisms):
- Escherichia coli (strain K12): rdgB, dITP/XTP pyrophosphatase (P52061; experimental; PMID:12297000, PMID:17976651)
- Homo sapiens (Human): ITPA, Inosine triphosphate pyrophosphatase (Q9BY32; physiological direction left-to-right; experimental; PMID:11278832)
- Methanocaldococcus jannaschii (strain ATCC 43067 / DSM 2661 / JAL-1 / JCM 10045 / NBRC 100440) (Methanococcus jannaschii): MJ0226, dITP/XTP pyrophosphatase (Q57679; experimental; PMID:10404228, PMID:11452035)
- Mus musculus (Mouse): Itpa, Inosine triphosphate pyrophosphatase (Q9D892; physiological direction left-to-right; experimental; PMID:20081199)
- Acholeplasma laidlawii (strain PG-8A): ACL_0869, dITP/XTP pyrophosphatase (A9NGK2; by sequence model)
- Acidobacterium capsulatum (strain ATCC 51196 / DSM 11244 / BCRC 80197 / JCM 7670 / NBRC 15755 / NCIMB 13165 / 161): ACP_0104, dITP/XTP pyrophosphatase (C1F8I0; by sequence model)
- Acidovorax ebreus (strain TPSY) (Diaphorobacter sp. (strain TPSY)): Dtpsy_0857, dITP/XTP pyrophosphatase (B9MEJ9; by sequence model)
- Acidovorax sp. (strain JS42): Ajs_0922, dITP/XTP pyrophosphatase (A1W4I7; by sequence model)
- Acinetobacter baumannii (strain AB0057): AB57_0572, dITP/XTP pyrophosphatase (B7I4X1; by sequence model)
- Acinetobacter baumannii (strain AB307-0294): ABBFA_003065, dITP/XTP pyrophosphatase (B7H0A1; by sequence model)
- Acinetobacter baumannii (strain ACICU): ACICU_00479, dITP/XTP pyrophosphatase (B2I3B3; by sequence model)
- Acinetobacter baumannii (strain ATCC 17978 / DSM 105126 / CIP 53.77 / LMG 1025 / NCDC KC755 / 5377): A1S_0468, dITP/XTP pyrophosphatase (A3M1X9; by sequence model)
- Acinetobacter baylyi (strain ATCC 33305 / BD413 / ADP1): ACIAD0526, dITP/XTP pyrophosphatase (Q6FEQ6; by sequence model)
- Aedes aegypti (Yellowfever mosquito) (Culex aegypti): AAEL008605, Inosine triphosphate pyrophosphatase (Q16YB3; physiological direction left-to-right; by sequence model)
- Agrobacterium fabrum (strain C58 / ATCC 33970) (Agrobacterium tumefaciens (strain C58)): Atu0326, dITP/XTP pyrophosphatase (Q8UIG9; by sequence model)
- Ajellomyces capsulatus (strain G186AR / H82 / ATCC MYA-2454 / RMSCC 2432) (Darling's disease fungus) (Histoplasma capsulatum): HCBG_02177, Inosine triphosphate pyrophosphatase (C0NE84; physiological direction left-to-right; by sequence model)
- Albidiferax ferrireducens (strain ATCC BAA-621 / DSM 15236 / T118) (Rhodoferax ferrireducens): Rfer_1630, dITP/XTP pyrophosphatase (Q21XZ3; by sequence model)
- Aliarcobacter butzleri (strain RM4018) (Arcobacter butzleri): Abu_0586, dITP/XTP pyrophosphatase (A8ESC9; by sequence model)
- Anaeromyxobacter dehalogenans (strain 2CP-C): Adeh_3360, dITP/XTP pyrophosphatase (Q2IEX2; by sequence model)
- Anaeromyxobacter sp. (strain Fw109-5): Anae109_3424, dITP/XTP pyrophosphatase (A7HFW2; by sequence model)
- Anopheles gambiae (African malaria mosquito): AGAP008374, Inosine triphosphate pyrophosphatase (Q7Q4F5; physiological direction left-to-right; by sequence model)
- Aquifex aeolicus (strain VF5): aq_202, dITP/XTP pyrophosphatase (O66580; by sequence model)
- Arabidopsis thaliana (Mouse-ear cress): At4g13720, Inosine triphosphate pyrophosphatase (Q8L968; physiological direction left-to-right; by sequence model)
- Archaeoglobus fulgidus (strain ATCC 49558 / DSM 4304 / JCM 9628 / NBRC 100126 / VC-16): AF_2237, dITP/XTP pyrophosphatase (O28046; by sequence model)
- Aromatoleum aromaticum (strain DSM 19018 / LMG 30748 / EbN1) (Azoarcus sp. (strain EbN1)): AZOSEA12920, dITP/XTP pyrophosphatase (Q5P5J5; by sequence model)
- Aspergillus fumigatus (strain ATCC MYA-4609 / CBS 101355 / FGSC A1100 / Af293) (Neosartorya fumigata): AFUA_5G05560, Inosine triphosphate pyrophosphatase (Q4WTN9; physiological direction left-to-right; by sequence model)
- Aspergillus nidulans (strain FGSC A4 / ATCC 38163 / CBS 112.46 / NRRL 194 / M139) (Emericella nidulans): AN8861, Inosine triphosphate pyrophosphatase (C8V9B7; physiological direction left-to-right; by sequence model)
- Aspergillus oryzae (strain ATCC 42149 / RIB 40) (Yellow koji mold): AO090010000228, Inosine triphosphate pyrophosphatase (Q2TX99; physiological direction left-to-right; by sequence model)
- Bacillus anthracis: BA_4714, dITP/XTP pyrophosphatase (Q81LB0; by sequence model)
- Bacillus cereus (strain ATCC 10987 / NRS 248): BCE_4585, dITP/XTP pyrophosphatase (Q72ZT2; by sequence model)
- Bacillus cereus (strain ATCC 14579 / DSM 31 / CCUG 7414 / JCM 2152 / NBRC 15305 / NCIMB 9373 / NCTC 2599 / NRRL B-3711): BC_4493, dITP/XTP pyrophosphatase (Q817P4; by sequence model)
- Bacillus cereus (strain ZK / E33L): BCE33L4233, dITP/XTP pyrophosphatase (Q633V5; by sequence model)
- Bacillus licheniformis (strain ATCC 14580 / DSM 13 / JCM 2505 / CCUG 7422 / NBRC 12200 / NCIMB 9375 / NCTC 10341 / NRRL NRS-1264 / Gibson 46): BLi02984, dITP/XTP pyrophosphatase (Q65GG3; by sequence model)
- Bacillus subtilis (strain 168): ysnA, dITP/XTP pyrophosphatase (P94558; by sequence model)
- Bacillus thuringiensis subsp. konkukian (strain 97-27): BT9727_4217, dITP/XTP pyrophosphatase (Q6HD43; by sequence model)
- Bacteroides fragilis (strain YCH46): BF4588, dITP/XTP pyrophosphatase (Q64MG2; by sequence model)
- Bacteroides thetaiotaomicron (strain ATCC 29148 / DSM 2079 / JCM 5827 / CCUG 10774 / NCTC 10582 / VPI-5482 / E50): BT_3128, dITP/XTP pyrophosphatase (Q8A327; by sequence model)
- Bartonella henselae (strain ATCC 49882 / DSM 28221 / CCUG 30454 / Houston 1) (Rochalimaea henselae): BH00540, dITP/XTP pyrophosphatase (Q6G565; by sequence model)
- Bartonella quintana (strain Toulouse) (Rochalimaea quintana): BQ00480, dITP/XTP pyrophosphatase (Q6G1E6; by sequence model)
- Batrachochytrium dendrobatidis (strain JAM81 / FGSC 10211) (Frog chytrid fungus): BATDEDRAFT_13412, Inosine triphosphate pyrophosphatase (F4P9L8; physiological direction left-to-right; by sequence model)
- Bdellovibrio bacteriovorus (strain ATCC 15356 / DSM 50701 / NCIMB 9529 / HD100): Bd2701, dITP/XTP pyrophosphatase (Q6MJR8; by sequence model)
- Bifidobacterium animalis subsp. lactis (strain AD011): BLA_0275, dITP/XTP pyrophosphatase (B8DVS6; by sequence model)
- Bifidobacterium longum (strain DJO10A): BLD_1030, dITP/XTP pyrophosphatase (B3DTK7; by sequence model)
- Bifidobacterium longum (strain NCC 2705): BL0285, dITP/XTP pyrophosphatase (Q8G7I1; by sequence model)
- Bifidobacterium longum subsp. infantis (strain ATCC 15697 / DSM 20088 / JCM 1222 / NCTC 11817 / S12): Blon_0412, dITP/XTP pyrophosphatase (B7GN27; by sequence model)
- Bordetella bronchiseptica (strain ATCC BAA-588 / NCTC 13252 / RB50) (Alcaligenes bronchisepticus): BB2956, dITP/XTP pyrophosphatase (Q7WI95; by sequence model)
- Bordetella parapertussis (strain 12822 / ATCC BAA-587 / NCTC 13253): BPP2990, dITP/XTP pyrophosphatase (Q7W6C6; by sequence model)
- Bordetella pertussis (strain Tohama I / ATCC BAA-589 / NCTC 13251): BP1593, dITP/XTP pyrophosphatase (Q7VXX8; by sequence model)
- Borrelia duttonii (strain Ly): BDU_248, dITP/XTP pyrophosphatase (B5RL72; by sequence model)
- Borrelia garinii subsp. bavariensis (strain ATCC BAA-2496 / DSM 23469 / PBi) (Borreliella bavariensis): BG0249, dITP/XTP pyrophosphatase (Q662B8; by sequence model)
- Borrelia recurrentis (strain A1): BRE_247, dITP/XTP pyrophosphatase (B5RR63; by sequence model)
- Borreliella afzelii (strain PKo) (Borrelia afzelii): BAPKO_0256, dITP/XTP pyrophosphatase (Q0SNR4; by sequence model)
- Borreliella burgdorferi (strain ATCC 35210 / DSM 4680 / CIP 102532 / B31) (Borrelia burgdorferi): BB_0247, dITP/XTP pyrophosphatase (O51263; by sequence model)
- Borreliella burgdorferi (strain ZS7) (Borrelia burgdorferi): BbuZS7_0252, dITP/XTP pyrophosphatase (B7J1H5; by sequence model)
- Bos taurus (Bovine): ITPA, Inosine triphosphate pyrophosphatase (Q2KIC5; physiological direction left-to-right; by sequence model)
- Bradyrhizobium diazoefficiens (strain JCM 10833 / BCRC 13528 / IAM 13628 / NBRC 14792 / USDA 110): bll0673, dITP/XTP pyrophosphatase (Q89WK5; by sequence model)
- Bradyrhizobium sp. (strain BTAi1 / ATCC BAA-1182): BBta_0185, dITP/XTP pyrophosphatase (A5E8I8; by sequence model)
- Brucella melitensis biotype 1 (strain ATCC 23456 / CCUG 17765 / NCTC 10094 / 16M): BMEI1772, dITP/XTP pyrophosphatase (P64305; by sequence model)
- Brucella suis biovar 1 (strain 1330): BR0175, dITP/XTP pyrophosphatase (P64306; by sequence model)
- Burkholderia mallei (strain ATCC 23344): BMA2099, dITP/XTP pyrophosphatase (Q62HZ7; by sequence model)
- Burkholderia pseudomallei (strain K96243): BPSL2566, dITP/XTP pyrophosphatase (Q63RV4; by sequence model)
- Caenorhabditis briggsae: hap-1, Inosine triphosphate pyrophosphatase (A8XZP2; physiological direction left-to-right; by sequence model)
- Caenorhabditis elegans: hap-1, Inosine triphosphate pyrophosphatase (Q9GYG4; physiological direction left-to-right; by sequence model)
- Caldanaerobacter subterraneus subsp. tengcongensis (strain DSM 15242 / JCM 11007 / NBRC 100824 / MB4) (Thermoanaerobacter tengcongensis): TTE0620, dITP/XTP pyrophosphatase (Q8RC29; by sequence model)
- Campylobacter concisus (strain 13826): Ccon26_02910, dITP/XTP pyrophosphatase (A7ZBP3; by sequence model)
- Campylobacter fetus subsp. fetus (strain 82-40): CFF8240_0274, dITP/XTP pyrophosphatase (A0RMP5; by sequence model)
- Campylobacter hominis (strain ATCC BAA-381 / DSM 21671 / CCUG 45161 / LMG 19568 / NCTC 13146 / CH001A): CHAB381_0009, dITP/XTP pyrophosphatase (A7HZE0; by sequence model)
- Campylobacter jejuni (strain RM1221): CJE1566, dITP/XTP pyrophosphatase (Q5HT36; by sequence model)
- Campylobacter jejuni subsp. doylei (strain ATCC BAA-1458 / RM4099 / 269.97): JJD26997_0276, dITP/XTP pyrophosphatase (A7H1W5; by sequence model)
- Campylobacter jejuni subsp. jejuni serotype O:2 (strain ATCC 700819 / NCTC 11168): Cj1374c, dITP/XTP pyrophosphatase (Q9PMS6; by sequence model)
- Campylobacter jejuni subsp. jejuni serotype O:23/36 (strain 81-176): CJJ81176_1377, dITP/XTP pyrophosphatase (A1W0Z2; by sequence model)
- Campylobacter jejuni subsp. jejuni serotype O:6 (strain 81116 / NCTC 11828): C8J_1293, dITP/XTP pyrophosphatase (A8FN54; by sequence model)
- Candida albicans (strain SC5314 / ATCC MYA-2876) (Yeast): HAM1, Inosine triphosphate pyrophosphatase (Q59N80; physiological direction left-to-right; by sequence model)
- Candida albicans (strain WO-1) (Yeast): HAM1, Inosine triphosphate pyrophosphatase (C4YRQ5; physiological direction left-to-right; by sequence model)
- Candida glabrata (strain ATCC 2001 / BCRC 20586 / JCM 3761 / NBRC 0622 / NRRL Y-65 / CBS 138) (Yeast) (Nakaseomyces glabratus): HAM1, Inosine triphosphate pyrophosphatase (Q6FUV2; physiological direction left-to-right; by sequence model)
- Caulobacter vibrioides (strain ATCC 19089 / CIP 103742 / CB 15) (Caulobacter crescentus): CC_0146, dITP/XTP pyrophosphatase (Q9ABS4; by sequence model)
- Chaetomium globosum (strain ATCC 6205 / CBS 148.51 / DSM 1962 / NBRC 6347 / NRRL 1970) (Soil fungus): CHGG_07793, Inosine triphosphate pyrophosphatase (Q2GW61; physiological direction left-to-right; by sequence model)
- Chlamydia abortus (strain DSM 27085 / S26/3) (Chlamydophila abortus): CAB952, dITP/XTP pyrophosphatase (Q5L4Q6; by sequence model)
- Chlamydia caviae (strain ATCC VR-813 / DSM 19441 / 03DC25 / GPIC) (Chlamydophila caviae): CCA_00982, dITP/XTP pyrophosphatase (Q821F9; by sequence model)
- Chlamydia felis (strain Fe/C-56) (Chlamydophila felis): CF0031, dITP/XTP pyrophosphatase (Q256I5; by sequence model)
- Chlamydia muridarum (strain MoPn / Nigg): TC_0895, dITP/XTP pyrophosphatase (Q9PJD4; by sequence model)
- Chlamydia pneumoniae (Chlamydophila pneumoniae): CPn_0775, dITP/XTP pyrophosphatase (Q9Z7D1; by sequence model)
- Chlamydia trachomatis serovar A (strain ATCC VR-571B / DSM 19440 / HAR-13): CTA_0658, dITP/XTP pyrophosphatase (Q3KL90; by sequence model)
- Chlamydia trachomatis serovar D (strain ATCC VR-885 / DSM 19411 / UW-3/Cx): CT_606, dITP/XTP pyrophosphatase (O84611; by sequence model)
- Chlamydia trachomatis serovar L2 (strain ATCC VR-902B / DSM 19102 / 434/Bu): CTL0869, dITP/XTP pyrophosphatase (B0B8I0; by sequence model)
- Chlamydia trachomatis serovar L2b (strain UCH-1/proctitis): CTLon_0863, dITP/XTP pyrophosphatase (B0BA59; by sequence model)
- Chlorobaculum tepidum (strain ATCC 49652 / DSM 12025 / NBRC 103806 / TLS) (Chlorobium tepidum): CT0330, dITP/XTP pyrophosphatase (Q8KFJ6; by sequence model)
- Christiangramia forsetii (strain DSM 17595 / CGMCC 1.15422 / KT0803) (Gramella forsetii): GFO_1100, dITP/XTP pyrophosphatase (A0M0C9; by sequence model)
- Chromobacterium violaceum (strain ATCC 12472 / DSM 30191 / JCM 1249 / CCUG 213 / NBRC 12614 / NCIMB 9131 / NCTC 9757 / MK): CV_0926, dITP/XTP pyrophosphatase (Q7NZJ6; by sequence model)
- Ciona intestinalis (Transparent sea squirt) (Ascidia intestinalis): Inosine triphosphate pyrophosphatase (F6Y089; physiological direction left-to-right; by sequence model)
- Clostridium acetobutylicum (strain ATCC 824 / DSM 792 / JCM 1419 / IAM 19013 / LMG 5710 / NBRC 13948 / NRRL B-527 / VKM B-1787 / 2291 / W): CA_C2665, dITP/XTP pyrophosphatase (Q97FR2; by sequence model)
- Clostridium perfringens (strain 13 / Type A): CPE2253, dITP/XTP pyrophosphatase (Q8XI68; by sequence model)
- Clostridium tetani (strain Massachusetts / E88): CTC_02388, dITP/XTP pyrophosphatase (Q891I4; by sequence model)
- Colletotrichum graminicola (strain M1.001 / M2 / FGSC 10212) (Maize anthracnose fungus) (Glomerella graminicola): GLRG_03307, Inosine triphosphate pyrophosphatase (E3QBC5; physiological direction left-to-right; by sequence model)
- Coprinopsis cinerea (strain Okayama-7 / 130 / ATCC MYA-4618 / FGSC 9003) (Inky cap fungus) (Hormographiella aspergillata): CC1G_08181, Inosine triphosphate pyrophosphatase (A8NZ80; physiological direction left-to-right; by sequence model)
- Corynebacterium diphtheriae (strain ATCC 700971 / NCTC 13129 / Biotype gravis): DIP1850, dITP/XTP pyrophosphatase (Q6NFN7; by sequence model)
- Corynebacterium efficiens (strain DSM 44549 / YS-314 / AJ 12310 / JCM 11189 / NBRC 100395): CE2400, dITP/XTP pyrophosphatase (Q8FMU9; by sequence model)
- Corynebacterium glutamicum (strain ATCC 13032 / DSM 20300 / JCM 1318 / BCRC 11384 / CCUG 27702 / LMG 3730 / NBRC 12168 / NCIMB 10025 / NRRL B-2784 / 534): Cgl2500, dITP/XTP pyrophosphatase (Q8NMR5; by sequence model)
- Corynebacterium glutamicum (strain R): cgR_2413, dITP/XTP pyrophosphatase (A4QGQ5; by sequence model)
- Corynebacterium jeikeium (strain K411): jk0499, dITP/XTP pyrophosphatase (Q4JX01; by sequence model)
- Corynebacterium urealyticum (strain ATCC 43042 / DSM 7109): cu1465, dITP/XTP pyrophosphatase (B1VGW8; by sequence model)
- Coxiella burnetii (strain RSA 493 / Nine Mile phase I): CBU_0043, dITP/XTP pyrophosphatase (Q83FA3; by sequence model)
- Cryptococcus deneoformans (strain JEC21 / ATCC MYA-565) (Cryptococcus neoformans var. neoformans serotype D): CNA03000, Inosine triphosphate pyrophosphatase (Q5KPF3; physiological direction left-to-right; by sequence model)
- Culex quinquefasciatus (Southern house mosquito) (Culex pungens): CPIJ019949, Inosine triphosphate pyrophosphatase (B0XL39; physiological direction left-to-right; by sequence model)
- Cutibacterium acnes (strain DSM 16379 / KPA171202) (Propionibacterium acnes): PPA1673, dITP/XTP pyrophosphatase (Q6A760; by sequence model)
- Danio rerio (Zebrafish) (Brachydanio rerio): itpa, Inosine triphosphate pyrophosphatase (A5WVX0; physiological direction left-to-right; by sequence model)
- Debaryomyces hansenii (strain ATCC 36239 / CBS 767 / BCRC 21394 / JCM 1990 / NBRC 0083 / IGC 2968) (Yeast) (Torulaspora hansenii): HAM1, Inosine triphosphate pyrophosphatase (Q6BIT7; physiological direction left-to-right; by sequence model)
- Deinococcus deserti (strain DSM 17065 / CIP 109153 / LMG 22923 / VCD115): Deide_19360, dITP/XTP pyrophosphatase (C1CXX6; by sequence model)
- Deinococcus geothermalis (strain DSM 11300 / CIP 105573 / AG-3a): Dgeo_2209, dITP/XTP pyrophosphatase (Q1IW81; by sequence model)
- Deinococcus radiodurans (strain ATCC 13939 / DSM 20539 / JCM 16871 / CCUG 27074 / LMG 4051 / NBRC 15346 / NCIMB 9279 / VKM B-1422 / R1): DR_0179, dITP/XTP pyrophosphatase (Q9RXX6; by sequence model)
- Delftia acidovorans (strain DSM 14801 / SPH-1): Daci_2032, dITP/XTP pyrophosphatase (A9BTA7; by sequence model)
- Desulforamulus reducens (strain ATCC BAA-1160 / DSM 100696 / MI-1) (Desulfotomaculum reducens): Dred_2683, dITP/XTP pyrophosphatase (A4J7Y6; by sequence model)
- Desulfotalea psychrophila (strain LSv54 / DSM 12343): DP0707, dITP/XTP pyrophosphatase (Q6AQD7; by sequence model)
- Dictyoglomus thermophilum (strain ATCC 35947 / DSM 3960 / H-6-12): DICTH_1222, dITP/XTP pyrophosphatase (B5YEU3; by sequence model)
- Dictyostelium discoideum (Social amoeba): itpa, Inosine triphosphate pyrophosphatase (Q54LQ6; physiological direction left-to-right; by sequence model)
- Drosophila melanogaster (Fruit fly): CG8891, Inosine triphosphate pyrophosphatase (Q9VMW7; physiological direction left-to-right; by sequence model)
- Elusimicrobium minutum (strain Pei191): Emin_1305, dITP/XTP pyrophosphatase (B2KEA9; by sequence model)
- Encephalitozoon cuniculi (strain GB-M1) (Microsporidian parasite): ECU04_1180, Inosine triphosphate pyrophosphatase (Q8SS24; physiological direction left-to-right; by sequence model)
- Encephalitozoon intestinalis (strain ATCC 50506) (Microsporidian parasite) (Septata intestinalis): Eint_041160, Inosine triphosphate pyrophosphatase (E0S6S0; physiological direction left-to-right; by similarity)
- Eremothecium gossypii (strain ATCC 10895 / CBS 109.51 / FGSC 9923 / NRRL Y-1056) (Yeast) (Ashbya gossypii): HAM1, Inosine triphosphate pyrophosphatase (Q752Z9; physiological direction left-to-right; by sequence model)
- Erwinia tasmaniensis (strain DSM 17950 / CFBP 7177 / CIP 109463 / NCPPB 4357 / Et1/99): ETA_28410, dITP/XTP pyrophosphatase (B2VEZ3; by sequence model)
- Escherichia coli O157:H7: rdgB, dITP/XTP pyrophosphatase (Q8XCU5; by sequence model)
- Escherichia coli O6:H1 (strain CFT073 / ATCC 700928 / UPEC): rdgB, dITP/XTP pyrophosphatase (Q8FE27; by sequence model)
- Exiguobacterium artemiae (strain DSM 17290 / CCUG 55495 / CIP 109462 / JCM 13490 / 255-15) (Exiguobacterium sibiricum): Exig_2151, dITP/XTP pyrophosphatase (B1YJW5; by sequence model)
- Exiguobacterium sp. (strain ATCC BAA-1283 / AT1b): EAT1b_2634, dITP/XTP pyrophosphatase (C4L4I7; by sequence model)
- Flavobacterium johnsoniae (strain ATCC 17061 / DSM 2064 / JCM 8514 / BCRC 14874 / CCUG 350202 / NBRC 14942 / NCIMB 11054 / UW101) (Cytophaga johnsonae): Fjoh_2403, dITP/XTP pyrophosphatase (A5FH89; by sequence model)
- Flavobacterium psychrophilum (strain ATCC 49511 / DSM 21280 / CIP 103535 / JIP02/86): FP1819, dITP/XTP pyrophosphatase (A6H0L2; by sequence model)
- Francisella tularensis subsp. tularensis (strain SCHU S4 / Schu 4): FTT_1560, dITP/XTP pyrophosphatase (Q5NEQ9; by sequence model)
- Frankia alni (strain DSM 45986 / CECT 9034 / ACN14a): FRAAL1502, dITP/XTP pyrophosphatase (Q0RQL6; by sequence model)
- Fusarium vanettenii (strain ATCC MYA-4622 / CBS 123669 / FGSC 9596 / NRRL 45880 / 77-13-4) (Fusarium solani subsp. pisi): NECHADRAFT_105230, Inosine triphosphate pyrophosphatase (C7YTE3; physiological direction left-to-right; by sequence model)
- Gallus gallus (Chicken): ITPA, Inosine triphosphate pyrophosphatase (F1NLH9; physiological direction left-to-right; by sequence model)
- Geobacillus kaustophilus (strain HTA426): GK2665, dITP/XTP pyrophosphatase (Q5KWI6; by sequence model)
- Geobacter sulfurreducens (strain ATCC 51573 / DSM 12127 / PCA): GSU1794, dITP/XTP pyrophosphatase (Q74C80; by sequence model)
- Giardia intestinalis (strain ATCC 50803 / WB clone C6) (Giardia lamblia): GL50803_7511, Inosine triphosphate pyrophosphatase (A8BKZ6; physiological direction left-to-right; by sequence model)
- Gloeobacter violaceus (strain ATCC 29082 / PCC 7421): glr0532, dITP/XTP pyrophosphatase (Q7NN81; by sequence model)
- Gluconobacter oxydans (strain 621H) (Gluconobacter suboxydans): GOX1281, dITP/XTP pyrophosphatase (Q5FRF4; by sequence model)
- Haemophilus ducreyi (strain 35000HP / ATCC 700724): HD_1348, dITP/XTP pyrophosphatase (Q7VLS3; by sequence model)
- Haemophilus influenzae (strain ATCC 51907 / DSM 11121 / KW20 / Rd): HI_0260, dITP/XTP pyrophosphatase (P44598; by sequence model)
- Halalkalibacterium halodurans (strain ATCC BAA-125 / DSM 18197 / FERM 7344 / JCM 9153 / C-125) (Bacillus halodurans): BH3067, dITP/XTP pyrophosphatase (Q9K8D9; by sequence model)
- Halorhodospira halophila (strain DSM 244 / SL1) (Ectothiorhodospira halophila (strain DSM 244 / SL1)): Hhal_0972, dITP/XTP pyrophosphatase (A1WVN6; by sequence model)
- Helicobacter hepaticus (strain ATCC 51449 / 3B1): HH_1835, dITP/XTP pyrophosphatase (Q7VF43; by sequence model)
- Hydrogenobaculum sp. (strain Y04AAS1): HY04AAS1_0843, dITP/XTP pyrophosphatase (B4U8R9; by sequence model)
- Hyperthermus butylicus (strain DSM 5456 / JCM 9403 / PLM1-5): Hbut_0432, dITP/XTP pyrophosphatase (A2BJY7; by sequence model)
- Idiomarina loihiensis (strain ATCC BAA-735 / DSM 15497 / L2-TR): IL1979, dITP/XTP pyrophosphatase (Q5QY51; by sequence model)
- Ignicoccus hospitalis (strain KIN4/I / DSM 18386 / JCM 14125): Igni_0179, dITP/XTP pyrophosphatase (A8A8W1; by sequence model)
- Kluyveromyces lactis (strain ATCC 8585 / CBS 2359 / DSM 70799 / NBRC 1267 / NRRL Y-1140 / WM37) (Yeast) (Candida sphaerica): HAM1, Inosine triphosphate pyrophosphatase (Q6CV82; physiological direction left-to-right; by sequence model)
- Korarchaeum cryptofilum (strain OPF8): Kcr_1420, dITP/XTP pyrophosphatase (B1L6T7; by sequence model)
- Lactiplantibacillus plantarum (strain ATCC BAA-793 / NCIMB 8826 / WCFS1) (Lactobacillus plantarum): lp_2267, dITP/XTP pyrophosphatase (Q88V20; by sequence model)
- Lactobacillus acidophilus (strain ATCC 700396 / NCK56 / N2 / NCFM): LBA0426, dITP/XTP pyrophosphatase (Q5FLV7; by sequence model)
- Lactobacillus johnsonii (strain CNCM I-12250 / La1 / NCC 533): LJ_0483, dITP/XTP pyrophosphatase (Q74KU4; by sequence model)
- Lactococcus lactis subsp. lactis (strain IL1403) (Streptococcus lactis): ynbD, dITP/XTP pyrophosphatase (Q9CG29; by sequence model)
- Legionella pneumophila (strain Lens): lpl2404, dITP/XTP pyrophosphatase (Q5WTW9; by sequence model)
- Legionella pneumophila (strain Paris): lpp2548, dITP/XTP pyrophosphatase (Q5X245; by sequence model)
- Legionella pneumophila subsp. pneumophila (strain Philadelphia 1 / ATCC 33152 / DSM 7513): lpg2484, dITP/XTP pyrophosphatase (Q5ZSN3; by sequence model)
